Pathway figure: MUC1-C Oncoprotein Integrates a Program of EMT, Epigenetic Reprogramming and Immune Evasion in Human Carcinomas
Paper: MUC1-C Oncoprotein Integrates a Program of EMT, Epigenetic Reprogramming and Immune Evasion in Human Carcinomas. Hasan Rajabi, et al. Biochim Biophys Acta. ;1868(1):117-122. PMC5548633, F3
Possible Homo sapiens genes, matched automatically to the figure's text: NFKB1, LTA, MYC, BMI1

Caption: A. The MUC1-C→NF-B p65 circuit activates transcription of the DNMT1 and DNMT3b, but not DNMT3a, genes and thereby regulates global DNA methylation patterns. The MUC1-C→NF-κB p65→DNMT1/3b pathway also induces DNA methylation of the CDH1 promoter in association with suppression of E-cadherin expression. In addition, MUC1-C induces BMI1 transcription by a MYC-dependent mechanism and increases BMI1 expression by ZEB1-mediated suppression of miR-200c. MUC1-C binds to BMI1 and promotes ubiquitinylation of H2A (H2AUb1) and suppression of the BMI1 target gene, CDKN2A, with downregulation of p16INK4a expression. Activation of BMI1 has been associated with cancer progression as a result of increases in self-renewal capacity, stem-like cells and genomic instability. B. The MUC1-C program activates the NF-κB p65 circuit and in turn integrates induction of (i) ZEB1 and EMT, (ii) the epigenetic regulators DNMT1/3b and BIM1, and (iii) PD-L1, an effector of immune evasion.
